Activation of PPAR leads to Activation of angiopoietin like protein 4
Key event relationship 2991, AOP-Wiki
Upstream event: Activation of PPAR
Downstream event: Activation of angiopoietin like protein 4

Part of:
- Demethylation of PPAR promotor leading to vascular disrupting effects (AOP 510)